# The Basic Amino Acid Antiporter (ArcD) Family (TC 2.A.118)

Transporter Classification Database family. Class 2: Electrochemical Potential-driven Transporters; subclass 2.A: Porters (uniporters, symporters, antiporters). Superfamily: IT Superfamily.

The ArcD family is a constituent of the IT superfamily (Lolkema and Slotboom, 2003; Prakash et al., 2003; Rabus et al., 1999). It is the st313/AitC family of Lolkema and Slotboom (2003). It consists of proteins from Gram-negative and Gram-positive bacteria (e.g., Streptococcus, Escherichia, Salmonella, Fusobacterium and Borrelia species). The proteins are of about 480 aas with 10-12 putative TMSs. Functionally characterized homologues are in the DcuC (TC #2.A.61) and ArsB (TC #2.A.4) families. Some members of the family probably catalyze arginine/ornithine or citruline/ornithine antiport (Gupta et al., 2013; Rimaux et al., 2013).